Possible Homo sapiens genes, matched automatically to the figure's text: MAPK1, MAPK3, MAPK11, MAPK12, MAPK13, MAPK14, MAPK8, MAPK9, MAPK10, GABPA, NFE2L2, PPARGC1A, SETD2, BEST1, BEST2, BEST3, BEST4

Caption: A schematic illustration of RONS regulation within cancer cells depicting some of the mechanisms used to reduce the extreme accumulation of RONS to reach the optimum level for cellular performance and survival. Excessive accumulation of RONS enhances cell death notably via ASK1/JNK/P38 MAPK pathway activation. RONS: reactive oxygen and nitrogen species; NRF2: nuclear factor erythroid-derived 2-like 2; PGC-1α: peroxisome proliferator-activated receptor gamma coactivator one alpha; HIF-1: hypoxic inducible factor one.
Paper: Role of RONS and eIFs in Cancer Progression. Yasmeen Ahmed Salaheldin, et al. Oxid Med Cell Longev. 2021;2021:5522054. PMC8275427, F2
Pathway figure: RONS and eIFs in Cancer Progression
